RHEA:79943: a ganglioside Ac-O-8-GD1b(d18:1(4E)) = a ganglioside Ac-O-9-GD1b(d18:1(4E))

Left side:
- a ganglioside Ac-O-8-GD1b(d18:1(4E)) [β-D-galactosyl-(1→3)-N-acetyl-β-D-galactosaminyl-(1→4)-[N-acetyl-8-O-acetylneuraminosyl-(2→8)-α-N-acetylneuraminosyl-(2→3)]-β-D-galactosyl-(1→4)-β-D-glucosyl-(1↔1')-ceramide(d18:1(4E))(2−)]: CHEBI:231267; formula C69H113N4O40R, charge -2; SMILES *C(=O)N[C@@H](CO[C@@H]1O[C@H](CO)[C@@H](O[C@@H]2O[C@H](CO)[C@H](O[C@@H]3O[C@H](CO)[C@H](O)[C@H](O[C@@H]4O[C@H](CO)[C@H](O)[C@H](O)[C@H]4O)[C@H]3NC(C)=O)[C@H](O[C@]3(C(=O)[O-])C[C@H](O)[C@@H](NC(C)=O)[C@H]([C@H](O)[C@@H](CO)O[C@]4(C(=O)[O-])C[C@H](O)[C@@H](NC(C)=O)[C@H]([C@H](O)[C@@H](CO)OC(C)=O)O4)O3)[C@H]2O)[C@H](O)[C@H]1O)[C@H](O)/C=C/CCCCCCCCCCCCC
Right side:
- a ganglioside Ac-O-9-GD1b(d18:1(4E)) [β-D-galactosyl-(1→3)-N-acetyl-β-D-galactosaminyl-(1→4)-[N-acetyl-9-O-acetylneuraminosyl-(2→8)-α-N-acetylneuraminosyl-(2→3)]-β-D-galactosyl-(1→4)-β-D-glucosyl-(1↔1')-ceramide(d18:1(4E))(2−)]: CHEBI:231269; formula C69H113N4O40R, charge -2; SMILES *C(=O)N[C@@H](CO[C@@H]1O[C@H](CO)[C@@H](O[C@@H]2O[C@H](CO)[C@H](O[C@@H]3O[C@H](CO)[C@H](O)[C@H](O[C@@H]4O[C@H](CO)[C@H](O)[C@H](O)[C@H]4O)[C@H]3NC(C)=O)[C@H](O[C@]3(C(=O)[O-])C[C@H](O)[C@@H](NC(C)=O)[C@H]([C@H](O)[C@@H](CO)O[C@]4(C(=O)[O-])C[C@H](O)[C@@H](NC(C)=O)[C@H]([C@H](O)[C@H](O)COC(C)=O)O4)O3)[C@H]2O)[C@H](O)[C@H]1O)[C@H](O)/C=C/CCCCCCCCCCCCC
Reaction SMILES (left to right): *C(=O)N[C@@H](CO[C@@H]1O[C@H](CO)[C@@H](O[C@@H]2O[C@H](CO)[C@H](O[C@@H]3O[C@H](CO)[C@H](O)[C@H](O[C@@H]4O[C@H](CO)[C@H](O)[C@H](O)[C@H]4O)[C@H]3NC(C)=O)[C@H](O[C@]3(C(=O)[O-])C[C@H](O)[C@@H](NC(C)=O)[C@]([H])([C@H](O)[C@@H](CO)O[C@]4(C(=O)[O-])C[C@H](O)[C@@H](NC(C)=O)[C@]([H])([C@H](O)[C@@H](CO)OC(C)=O)O4)O3)[C@H]2O)[C@H](O)[C@H]1O)[C@H](O)/C=C/CCCCCCCCCCCCC>>*C(=O)N[C@@H](CO[C@@H]1O[C@H](CO)[C@@H](O[C@@H]2O[C@H](CO)[C@H](O[C@@H]3O[C@H](CO)[C@H](O)[C@H](O[C@@H]4O[C@H](CO)[C@H](O)[C@H](O)[C@H]4O)[C@H]3NC(C)=O)[C@H](O[C@]3(C(=O)[O-])C[C@H](O)[C@@H](NC(C)=O)[C@]([H])([C@H](O)[C@@H](CO)O[C@]4(C(=O)[O-])C[C@H](O)[C@@H](NC(C)=O)[C@]([H])([C@H](O)[C@H](O)COC(C)=O)O4)O3)[C@H]2O)[C@H](O)[C@H]1O)[C@H](O)/C=C/CCCCCCCCCCCCC
Status: preliminary, chemically balanced.
Comment: This reaction can occur spontaneously
Specific form of: a ganglioside Ac-O-8-GD1b = a ganglioside Ac-O-9-GD1b (RHEA:79823)

Literature: PMID:23226505
